Characterised fungal biosynthetic genes: verlamelin A (FunBGCs)

Organism: Lecanicillium sp. HF627

Genes, in cluster order
- vlmS (BAO73252.1): nonribosomal peptide synthetase VlmS

References: PMID 24848421